Equation: 3'-dehydromaltose + H2O = 3-dehydro-D-glucose + D-glucose
Left side:
- 3'-dehydromaltose: CHEBI:229548; formula C12H20O11, charge 0; SMILES O=C1[C@@H](O)[C@@H](O[C@H]2[C@H](O)[C@@H](O)C(O)O[C@@H]2CO)O[C@H](CO)[C@H]1O
- H2O [water]: CHEBI:15377; formula H2O, charge 0; SMILES O
Right side:
- 3-dehydro-D-glucose: CHEBI:55402; formula C6H10O6, charge 0; SMILES O=C1[C@@H](O)C(O)O[C@H](CO)[C@H]1O
- D-glucose [D-glucopyranose]: CHEBI:4167; formula C6H12O6, charge 0; SMILES OC[C@H]1OC(O)[C@H](O)[C@@H](O)[C@@H]1O
Reaction SMILES (left to right): O=C1[C@@H](O)[C@@H](O[C@H]2[C@H](O)[C@@H](O)C(O)O[C@@H]2CO)O[C@H](CO)[C@H]1O.[H]O[H]>>O=C1[C@@H](O)C(O)O[C@H](CO)[C@H]1O.OC[C@H]1OC(O)[C@H](O)[C@@H](O)[C@@H]1O
Status: approved, chemically balanced.

Literature: PMID:5438043

Enzyme classification: EC 3.2.1.218, alpha-3'-ketoglucosidase
Cross-references: MetaCyc RXN-23373
Rhea entry RHEA:78723.
